Purine nucleoside salvage in Moorella thermoacetica (strain ATCC 39073 / JCM 9320)

Class: Purine metabolism

Member: Probable 6-oxopurine nucleoside phosphorylase, gene Moth_0705, UniProt Q2RKL6, EC 2.4.2.1
  a purine D-ribonucleoside + phosphate = a purine nucleobase + alpha-D-ribose 1-phosphate [RHEA:19805]
  Evidence for the pathway: by sequence model
